Taz1p (UniProt N1NWI7) (part 8 of 35)

Organism: Saccharomyces cerevisiae S288C

Reactions:
2-MLCL(16:0/16:0/16:0/0:0) => CL(12:0/14:1(9Z)/16:1(11Z)/18:1(9Z))
2-MLCL(16:0/16:0/16:0/0:0) => CL(12:0/14:1(9Z)/16:1(11Z)/20:0)
2-MLCL(16:0/16:0/16:0/0:0) => CL(12:0/14:1(9Z)/16:1(11Z)/20:1(11Z))
2-MLCL(16:0/16:0/16:0/0:0) => CL(12:0/14:1(9Z)/16:1(11Z)/20:1(13Z))
2-MLCL(16:0/16:0/16:0/0:0) => CL(12:0/14:1(9Z)/16:1(11Z)/22:0)
2-MLCL(16:0/16:0/16:0/0:0) => CL(12:0/14:1(9Z)/16:1(11Z)/22:1(11Z))
2-MLCL(16:0/16:0/16:0/0:0) => CL(12:0/14:1(9Z)/16:1(11Z)/22:1(9Z))
2-MLCL(16:0/16:0/16:0/0:0) => CL(12:0/14:1(9Z)/16:1(11Z)/24:0)
2-MLCL(16:0/16:0/16:0/0:0) => CL(12:0/14:1(9Z)/16:1(11Z)/24:1(11Z))
2-MLCL(16:0/16:0/16:0/0:0) => CL(12:0/14:1(9Z)/16:1(11Z)/24:1(9Z))
2-MLCL(16:0/16:0/16:0/0:0) => CL(12:0/14:1(9Z)/16:1(11Z)/26:0)
2-MLCL(16:0/16:0/16:0/0:0) => CL(12:0/14:1(9Z)/16:1(11Z)/26:1(11Z))
2-MLCL(16:0/16:0/16:0/0:0) => CL(12:0/14:1(9Z)/16:1(11Z)/26:1(9Z))
2-MLCL(16:0/16:0/16:0/0:0) => CL(12:0/14:1(9Z)/16:1(11Z)/28:0)
2-MLCL(16:0/16:0/16:0/0:0) => CL(12:0/14:1(9Z)/16:1(11Z)/28:1(11Z))
2-MLCL(16:0/16:0/16:0/0:0) => CL(12:0/14:1(9Z)/16:1(11Z)/28:1(9Z))
2-MLCL(16:0/16:0/16:0/0:0) => CL(12:0/14:1(9Z)/16:1(11Z)/30:0)
2-MLCL(12:0/14:1(9Z)/16:1(9Z)/0:0) => CL(12:0/14:1(9Z)/16:1(9Z)/18:0)
2-MLCL(12:0/14:1(9Z)/16:1(9Z)/0:0) => CL(12:0/14:1(9Z)/16:1(9Z)/18:1(11Z))
2-MLCL(12:0/14:1(9Z)/16:1(9Z)/0:0) => CL(12:0/14:1(9Z)/16:1(9Z)/18:1(9Z))
2-MLCL(12:0/14:1(9Z)/16:1(9Z)/0:0) => CL(12:0/14:1(9Z)/16:1(9Z)/20:0)
2-MLCL(12:0/14:1(9Z)/16:1(9Z)/0:0) => CL(12:0/14:1(9Z)/16:1(9Z)/20:1(11Z))
2-MLCL(12:0/14:1(9Z)/16:1(9Z)/0:0) => CL(12:0/14:1(9Z)/16:1(9Z)/20:1(13Z))
2-MLCL(12:0/14:1(9Z)/16:1(9Z)/0:0) => CL(12:0/14:1(9Z)/16:1(9Z)/22:0)
2-MLCL(12:0/14:1(9Z)/16:1(9Z)/0:0) => CL(12:0/14:1(9Z)/16:1(9Z)/22:1(11Z))
2-MLCL(12:0/14:1(9Z)/16:1(9Z)/0:0) => CL(12:0/14:1(9Z)/16:1(9Z)/22:1(9Z))
2-MLCL(12:0/14:1(9Z)/16:1(9Z)/0:0) => CL(12:0/14:1(9Z)/16:1(9Z)/24:0)
2-MLCL(12:0/14:1(9Z)/16:1(9Z)/0:0) => CL(12:0/14:1(9Z)/16:1(9Z)/24:1(11Z))
2-MLCL(12:0/14:1(9Z)/16:1(9Z)/0:0) => CL(12:0/14:1(9Z)/16:1(9Z)/24:1(9Z))
2-MLCL(12:0/14:1(9Z)/16:1(9Z)/0:0) => CL(12:0/14:1(9Z)/16:1(9Z)/26:0)
2-MLCL(12:0/14:1(9Z)/16:1(9Z)/0:0) => CL(12:0/14:1(9Z)/16:1(9Z)/26:1(11Z))
2-MLCL(12:0/14:1(9Z)/16:1(9Z)/0:0) => CL(12:0/14:1(9Z)/16:1(9Z)/26:1(9Z))
2-MLCL(12:0/14:1(9Z)/16:1(9Z)/0:0) => CL(12:0/14:1(9Z)/16:1(9Z)/28:0)
2-MLCL(12:0/14:1(9Z)/16:1(9Z)/0:0) => CL(12:0/14:1(9Z)/16:1(9Z)/28:1(11Z))
2-MLCL(12:0/14:1(9Z)/16:1(9Z)/0:0) => CL(12:0/14:1(9Z)/16:1(9Z)/28:1(9Z))
2-MLCL(12:0/14:1(9Z)/16:1(9Z)/0:0) => CL(12:0/14:1(9Z)/16:1(9Z)/30:0)
2-MLCL(12:0/14:1(9Z)/18:0/0:0) => CL(12:0/14:1(9Z)/18:0/18:0)
2-MLCL(12:0/14:1(9Z)/18:0/0:0) => CL(12:0/14:1(9Z)/18:0/18:1(11Z))
2-MLCL(12:0/14:1(9Z)/18:0/0:0) => CL(12:0/14:1(9Z)/18:0/18:1(9Z))
2-MLCL(12:0/14:1(9Z)/18:0/0:0) => CL(12:0/14:1(9Z)/18:0/20:0)
2-MLCL(12:0/14:1(9Z)/18:0/0:0) => CL(12:0/14:1(9Z)/18:0/20:1(11Z))
2-MLCL(12:0/14:1(9Z)/18:0/0:0) => CL(12:0/14:1(9Z)/18:0/20:1(13Z))
2-MLCL(12:0/14:1(9Z)/18:0/0:0) => CL(12:0/14:1(9Z)/18:0/22:0)
2-MLCL(12:0/14:1(9Z)/18:0/0:0) => CL(12:0/14:1(9Z)/18:0/22:1(11Z))
2-MLCL(12:0/14:1(9Z)/18:0/0:0) => CL(12:0/14:1(9Z)/18:0/22:1(9Z))
2-MLCL(12:0/14:1(9Z)/18:0/0:0) => CL(12:0/14:1(9Z)/18:0/24:0)
2-MLCL(12:0/14:1(9Z)/18:0/0:0) => CL(12:0/14:1(9Z)/18:0/24:1(11Z))
2-MLCL(12:0/14:1(9Z)/18:0/0:0) => CL(12:0/14:1(9Z)/18:0/24:1(9Z))
2-MLCL(12:0/14:1(9Z)/18:0/0:0) => CL(12:0/14:1(9Z)/18:0/26:0)
2-MLCL(12:0/14:1(9Z)/18:0/0:0) => CL(12:0/14:1(9Z)/18:0/26:1(11Z))
2-MLCL(12:0/14:1(9Z)/18:0/0:0) => CL(12:0/14:1(9Z)/18:0/26:1(9Z))
2-MLCL(12:0/14:1(9Z)/18:0/0:0) => CL(12:0/14:1(9Z)/18:0/28:0)
2-MLCL(12:0/14:1(9Z)/18:0/0:0) => CL(12:0/14:1(9Z)/18:0/28:1(11Z))
2-MLCL(12:0/14:1(9Z)/18:0/0:0) => CL(12:0/14:1(9Z)/18:0/28:1(9Z))
2-MLCL(16:0/16:0/16:0/0:0) => CL(12:0/14:1(9Z)/18:1(11Z)/18:1(11Z))
2-MLCL(16:0/16:0/16:0/0:0) => CL(12:0/14:1(9Z)/18:1(11Z)/18:1(9Z))
2-MLCL(16:0/16:0/16:0/0:0) => CL(12:0/14:1(9Z)/18:1(11Z)/20:0)
2-MLCL(16:0/16:0/16:0/0:0) => CL(12:0/14:1(9Z)/18:1(11Z)/20:1(11Z))
2-MLCL(16:0/16:0/16:0/0:0) => CL(12:0/14:1(9Z)/18:1(11Z)/20:1(13Z))
2-MLCL(16:0/16:0/16:0/0:0) => CL(12:0/14:1(9Z)/18:1(11Z)/22:0)
2-MLCL(16:0/16:0/16:0/0:0) => CL(12:0/14:1(9Z)/18:1(11Z)/22:1(11Z))
2-MLCL(16:0/16:0/16:0/0:0) => CL(12:0/14:1(9Z)/18:1(11Z)/22:1(9Z))
2-MLCL(16:0/16:0/16:0/0:0) => CL(12:0/14:1(9Z)/18:1(11Z)/24:0)
2-MLCL(16:0/16:0/16:0/0:0) => CL(12:0/14:1(9Z)/18:1(11Z)/24:1(11Z))
2-MLCL(16:0/16:0/16:0/0:0) => CL(12:0/14:1(9Z)/18:1(11Z)/24:1(9Z))
2-MLCL(16:0/16:0/16:0/0:0) => CL(12:0/14:1(9Z)/18:1(11Z)/26:0)
2-MLCL(16:0/16:0/16:0/0:0) => CL(12:0/14:1(9Z)/18:1(11Z)/26:1(11Z))
2-MLCL(16:0/16:0/16:0/0:0) => CL(12:0/14:1(9Z)/18:1(11Z)/26:1(9Z))
2-MLCL(16:0/16:0/16:0/0:0) => CL(12:0/14:1(9Z)/18:1(11Z)/28:0)
2-MLCL(16:0/16:0/16:0/0:0) => CL(12:0/14:1(9Z)/18:1(11Z)/28:1(11Z))
2-MLCL(16:0/16:0/16:0/0:0) => CL(12:0/14:1(9Z)/18:1(11Z)/28:1(9Z))
2-MLCL(12:0/14:1(9Z)/18:1(9Z)/0:0) => CL(12:0/14:1(9Z)/18:1(9Z)/18:1(11Z))
2-MLCL(12:0/14:1(9Z)/18:1(9Z)/0:0) => CL(12:0/14:1(9Z)/18:1(9Z)/18:1(9Z))
2-MLCL(12:0/14:1(9Z)/18:1(9Z)/0:0) => CL(12:0/14:1(9Z)/18:1(9Z)/20:0)
2-MLCL(12:0/14:1(9Z)/18:1(9Z)/0:0) => CL(12:0/14:1(9Z)/18:1(9Z)/20:1(11Z))
2-MLCL(12:0/14:1(9Z)/18:1(9Z)/0:0) => CL(12:0/14:1(9Z)/18:1(9Z)/20:1(13Z))
2-MLCL(12:0/14:1(9Z)/18:1(9Z)/0:0) => CL(12:0/14:1(9Z)/18:1(9Z)/22:0)
2-MLCL(12:0/14:1(9Z)/18:1(9Z)/0:0) => CL(12:0/14:1(9Z)/18:1(9Z)/22:1(11Z))
2-MLCL(12:0/14:1(9Z)/18:1(9Z)/0:0) => CL(12:0/14:1(9Z)/18:1(9Z)/22:1(9Z))
2-MLCL(12:0/14:1(9Z)/18:1(9Z)/0:0) => CL(12:0/14:1(9Z)/18:1(9Z)/24:0)
2-MLCL(12:0/14:1(9Z)/18:1(9Z)/0:0) => CL(12:0/14:1(9Z)/18:1(9Z)/24:1(11Z))
2-MLCL(12:0/14:1(9Z)/18:1(9Z)/0:0) => CL(12:0/14:1(9Z)/18:1(9Z)/24:1(9Z))
2-MLCL(12:0/14:1(9Z)/18:1(9Z)/0:0) => CL(12:0/14:1(9Z)/18:1(9Z)/26:0)
2-MLCL(12:0/14:1(9Z)/18:1(9Z)/0:0) => CL(12:0/14:1(9Z)/18:1(9Z)/26:1(11Z))
2-MLCL(12:0/14:1(9Z)/18:1(9Z)/0:0) => CL(12:0/14:1(9Z)/18:1(9Z)/26:1(9Z))
2-MLCL(12:0/14:1(9Z)/18:1(9Z)/0:0) => CL(12:0/14:1(9Z)/18:1(9Z)/28:0)
2-MLCL(12:0/14:1(9Z)/18:1(9Z)/0:0) => CL(12:0/14:1(9Z)/18:1(9Z)/28:1(11Z))
2-MLCL(12:0/14:1(9Z)/18:1(9Z)/0:0) => CL(12:0/14:1(9Z)/18:1(9Z)/28:1(9Z))
2-MLCL(12:0/14:1(9Z)/20:0/0:0) => CL(12:0/14:1(9Z)/20:0/20:0)
2-MLCL(12:0/14:1(9Z)/20:0/0:0) => CL(12:0/14:1(9Z)/20:0/20:1(11Z))
2-MLCL(12:0/14:1(9Z)/20:0/0:0) => CL(12:0/14:1(9Z)/20:0/20:1(13Z))
2-MLCL(12:0/14:1(9Z)/20:0/0:0) => CL(12:0/14:1(9Z)/20:0/22:0)
2-MLCL(12:0/14:1(9Z)/20:0/0:0) => CL(12:0/14:1(9Z)/20:0/22:1(11Z))
2-MLCL(12:0/14:1(9Z)/20:0/0:0) => CL(12:0/14:1(9Z)/20:0/22:1(9Z))
2-MLCL(12:0/14:1(9Z)/20:0/0:0) => CL(12:0/14:1(9Z)/20:0/24:0)
2-MLCL(12:0/14:1(9Z)/20:0/0:0) => CL(12:0/14:1(9Z)/20:0/24:1(11Z))
2-MLCL(12:0/14:1(9Z)/20:0/0:0) => CL(12:0/14:1(9Z)/20:0/24:1(9Z))
2-MLCL(12:0/14:1(9Z)/20:0/0:0) => CL(12:0/14:1(9Z)/20:0/26:0)
2-MLCL(12:0/14:1(9Z)/20:0/0:0) => CL(12:0/14:1(9Z)/20:0/26:1(11Z))
2-MLCL(12:0/14:1(9Z)/20:0/0:0) => CL(12:0/14:1(9Z)/20:0/26:1(9Z))
2-MLCL(12:0/14:1(9Z)/20:1(11Z)/0:0) => CL(12:0/14:1(9Z)/20:1(11Z)/20:1(11Z))
2-MLCL(12:0/14:1(9Z)/20:1(11Z)/0:0) => CL(12:0/14:1(9Z)/20:1(11Z)/20:1(13Z))
2-MLCL(12:0/14:1(9Z)/20:1(11Z)/0:0) => CL(12:0/14:1(9Z)/20:1(11Z)/22:0)
2-MLCL(12:0/14:1(9Z)/20:1(11Z)/0:0) => CL(12:0/14:1(9Z)/20:1(11Z)/22:1(11Z))
2-MLCL(12:0/14:1(9Z)/20:1(11Z)/0:0) => CL(12:0/14:1(9Z)/20:1(11Z)/22:1(9Z))
2-MLCL(12:0/14:1(9Z)/20:1(11Z)/0:0) => CL(12:0/14:1(9Z)/20:1(11Z)/24:0)
2-MLCL(12:0/14:1(9Z)/20:1(11Z)/0:0) => CL(12:0/14:1(9Z)/20:1(11Z)/24:1(11Z))
2-MLCL(12:0/14:1(9Z)/20:1(11Z)/0:0) => CL(12:0/14:1(9Z)/20:1(11Z)/24:1(9Z))
2-MLCL(12:0/14:1(9Z)/20:1(11Z)/0:0) => CL(12:0/14:1(9Z)/20:1(11Z)/26:0)
2-MLCL(12:0/14:1(9Z)/20:1(11Z)/0:0) => CL(12:0/14:1(9Z)/20:1(11Z)/26:1(11Z))
2-MLCL(12:0/14:1(9Z)/20:1(11Z)/0:0) => CL(12:0/14:1(9Z)/20:1(11Z)/26:1(9Z))
2-MLCL(16:0/16:0/16:0/0:0) => CL(12:0/14:1(9Z)/20:1(13Z)/20:1(11Z))
2-MLCL(16:0/16:0/16:0/0:0) => CL(12:0/14:1(9Z)/20:1(13Z)/20:1(13Z))
2-MLCL(16:0/16:0/16:0/0:0) => CL(12:0/14:1(9Z)/20:1(13Z)/22:0)
2-MLCL(16:0/16:0/16:0/0:0) => CL(12:0/14:1(9Z)/20:1(13Z)/22:1(11Z))
2-MLCL(16:0/16:0/16:0/0:0) => CL(12:0/14:1(9Z)/20:1(13Z)/22:1(9Z))
2-MLCL(16:0/16:0/16:0/0:0) => CL(12:0/14:1(9Z)/20:1(13Z)/24:0)
2-MLCL(16:0/16:0/16:0/0:0) => CL(12:0/14:1(9Z)/20:1(13Z)/24:1(11Z))
2-MLCL(16:0/16:0/16:0/0:0) => CL(12:0/14:1(9Z)/20:1(13Z)/24:1(9Z))
2-MLCL(16:0/16:0/16:0/0:0) => CL(12:0/14:1(9Z)/20:1(13Z)/26:0)
2-MLCL(16:0/16:0/16:0/0:0) => CL(12:0/14:1(9Z)/20:1(13Z)/26:1(11Z))
2-MLCL(16:0/16:0/16:0/0:0) => CL(12:0/14:1(9Z)/20:1(13Z)/26:1(9Z))
2-MLCL(16:0/16:0/16:0/0:0) => CL(12:0/14:1(9Z)/22:0/22:0)
2-MLCL(16:0/16:0/16:0/0:0) => CL(12:0/14:1(9Z)/22:0/22:1(11Z))
2-MLCL(16:0/16:0/16:0/0:0) => CL(12:0/14:1(9Z)/22:0/22:1(9Z))
2-MLCL(16:0/16:0/16:0/0:0) => CL(12:0/14:1(9Z)/22:0/24:0)
2-MLCL(16:0/16:0/16:0/0:0) => CL(12:0/14:1(9Z)/22:0/24:1(11Z))
2-MLCL(16:0/16:0/16:0/0:0) => CL(12:0/14:1(9Z)/22:0/24:1(9Z))
2-MLCL(16:0/16:0/16:0/0:0) => CL(12:0/14:1(9Z)/22:1(11Z)/22:1(11Z))
2-MLCL(16:0/16:0/16:0/0:0) => CL(12:0/14:1(9Z)/22:1(11Z)/22:1(9Z))
2-MLCL(16:0/16:0/16:0/0:0) => CL(12:0/14:1(9Z)/22:1(11Z)/24:0)
2-MLCL(16:0/16:0/16:0/0:0) => CL(12:0/14:1(9Z)/22:1(11Z)/24:1(11Z))
2-MLCL(16:0/16:0/16:0/0:0) => CL(12:0/14:1(9Z)/22:1(11Z)/24:1(9Z))
2-MLCL(16:0/16:0/16:0/0:0) => CL(12:0/14:1(9Z)/22:1(9Z)/22:1(11Z))
2-MLCL(16:0/16:0/16:0/0:0) => CL(12:0/14:1(9Z)/22:1(9Z)/22:1(9Z))
2-MLCL(16:0/16:0/16:0/0:0) => CL(12:0/14:1(9Z)/22:1(9Z)/24:0)
2-MLCL(16:0/16:0/16:0/0:0) => CL(12:0/14:1(9Z)/22:1(9Z)/24:1(11Z))
2-MLCL(16:0/16:0/16:0/0:0) => CL(12:0/14:1(9Z)/22:1(9Z)/24:1(9Z))
2-MLCL(16:0/16:0/16:0/0:0) => CL(12:0/14:1(9Z)/23:1(11Z)/23:1(11Z))
2-MLCL(16:0/16:0/16:0/0:0) => CL(12:0/14:1(9Z)/23:1(11Z)/23:1(9Z))
2-MLCL(16:0/16:0/16:0/0:0) => CL(12:0/14:1(9Z)/23:1(9Z)/23:1(11Z))
2-MLCL(16:0/16:0/16:0/0:0) => CL(12:0/14:1(9Z)/23:1(9Z)/23:1(9Z))
2-MLCL(15:0/15:0/16:0/0:0) => CL(12:0/15:0/15:0/16:0)
2-MLCL(15:0/15:0/18:0/0:0) => CL(12:0/15:0/15:0/18:0)
2-MLCL(12:0/15:0/15:0/0:0) => CL(12:0/15:0/15:0/18:1(11Z))
2-MLCL(12:0/15:0/15:0/0:0) => CL(12:0/15:0/15:0/18:1(9Z))
2-MLCL(15:0/15:0/20:0/0:0) => CL(12:0/15:0/15:0/20:0)
2-MLCL(12:0/15:0/15:0/0:0) => CL(12:0/15:0/15:0/20:1(11Z))
2-MLCL(12:0/15:0/15:0/0:0) => CL(12:0/15:0/15:0/20:1(13Z))
2-MLCL(15:0/15:0/22:0/0:0) => CL(12:0/15:0/15:0/22:0)
2-MLCL(12:0/15:0/15:0/0:0) => CL(12:0/15:0/15:0/22:1(11Z))
2-MLCL(16:0/16:0/16:0/0:0) => CL(12:0/15:0/15:1(11Z)/26:1(9Z))
2-MLCL(16:0/16:0/16:0/0:0) => CL(12:0/15:0/15:1(11Z)/28:0)
2-MLCL(16:0/16:0/16:0/0:0) => CL(12:0/15:0/15:1(11Z)/28:1(11Z))
2-MLCL(16:0/16:0/16:0/0:0) => CL(12:0/15:0/15:1(11Z)/28:1(9Z))
2-MLCL(16:0/16:0/16:0/0:0) => CL(12:0/15:0/15:1(11Z)/30:0)
2-MLCL(12:0/15:0/15:1(9Z)/0:0) => CL(12:0/15:0/15:1(9Z)/18:0)
2-MLCL(12:0/15:0/15:1(9Z)/0:0) => CL(12:0/15:0/15:1(9Z)/18:1(11Z))
2-MLCL(12:0/15:0/15:1(9Z)/0:0) => CL(12:0/15:0/15:1(9Z)/18:1(9Z))
2-MLCL(12:0/15:0/15:1(9Z)/0:0) => CL(12:0/15:0/15:1(9Z)/20:0)
2-MLCL(12:0/15:0/15:1(9Z)/0:0) => CL(12:0/15:0/15:1(9Z)/20:1(11Z))
2-MLCL(12:0/15:0/15:1(9Z)/0:0) => CL(12:0/15:0/15:1(9Z)/20:1(13Z))
2-MLCL(12:0/15:0/15:1(9Z)/0:0) => CL(12:0/15:0/15:1(9Z)/22:0)
2-MLCL(12:0/15:0/15:1(9Z)/0:0) => CL(12:0/15:0/15:1(9Z)/22:1(11Z))
2-MLCL(12:0/15:0/15:1(9Z)/0:0) => CL(12:0/15:0/15:1(9Z)/22:1(9Z))
2-MLCL(12:0/15:0/15:1(9Z)/0:0) => CL(12:0/15:0/15:1(9Z)/24:0)
2-MLCL(12:0/15:0/15:1(9Z)/0:0) => CL(12:0/15:0/15:1(9Z)/24:1(11Z))
2-MLCL(12:0/15:0/15:1(9Z)/0:0) => CL(12:0/15:0/15:1(9Z)/24:1(9Z))
2-MLCL(12:0/15:0/15:1(9Z)/0:0) => CL(12:0/15:0/15:1(9Z)/26:0)
2-MLCL(12:0/15:0/15:1(9Z)/0:0) => CL(12:0/15:0/15:1(9Z)/26:1(11Z))
2-MLCL(12:0/15:0/15:1(9Z)/0:0) => CL(12:0/15:0/15:1(9Z)/26:1(9Z))
2-MLCL(12:0/15:0/15:1(9Z)/0:0) => CL(12:0/15:0/15:1(9Z)/28:0)
2-MLCL(12:0/15:0/15:1(9Z)/0:0) => CL(12:0/15:0/15:1(9Z)/28:1(11Z))
2-MLCL(12:0/15:0/15:1(9Z)/0:0) => CL(12:0/15:0/15:1(9Z)/28:1(9Z))
2-MLCL(12:0/15:0/15:1(9Z)/0:0) => CL(12:0/15:0/15:1(9Z)/30:0)
2-MLCL(12:0/15:0/16:0/0:0) => CL(12:0/15:0/16:0/23:1(11Z))
2-MLCL(12:0/15:0/16:0/0:0) => CL(12:0/15:0/16:0/23:1(9Z))
2-MLCL(15:0/16:0/25:0/0:0) => CL(12:0/15:0/16:0/25:0)
2-MLCL(12:0/15:0/16:0/0:0) => CL(12:0/15:0/16:0/25:1(11Z))
2-MLCL(12:0/15:0/16:0/0:0) => CL(12:0/15:0/16:0/25:1(9Z))
2-MLCL(12:0/15:0/16:0/0:0) => CL(12:0/15:0/16:0/27:0)
2-MLCL(12:0/15:0/16:0/0:0) => CL(12:0/15:0/16:0/27:1(11Z))
2-MLCL(12:0/15:0/16:0/0:0) => CL(12:0/15:0/16:0/27:1(9Z))
2-MLCL(12:0/15:0/16:0/0:0) => CL(12:0/15:0/16:0/29:0)
2-MLCL(16:0/16:0/16:0/0:0) => CL(12:0/15:0/16:1(11Z)/23:1(11Z))
2-MLCL(16:0/16:0/16:0/0:0) => CL(12:0/15:0/16:1(11Z)/23:1(9Z))
2-MLCL(16:0/16:0/16:0/0:0) => CL(12:0/15:0/16:1(11Z)/25:0)
2-MLCL(16:0/16:0/16:0/0:0) => CL(12:0/15:0/16:1(11Z)/25:1(11Z))
2-MLCL(16:0/16:0/16:0/0:0) => CL(12:0/15:0/16:1(11Z)/25:1(9Z))
2-MLCL(16:0/16:0/16:0/0:0) => CL(12:0/15:0/16:1(11Z)/27:0)
2-MLCL(16:0/16:0/16:0/0:0) => CL(12:0/15:0/16:1(11Z)/27:1(11Z))
2-MLCL(16:0/16:0/16:0/0:0) => CL(12:0/15:0/16:1(11Z)/27:1(9Z))
2-MLCL(16:0/16:0/16:0/0:0) => CL(12:0/15:0/16:1(11Z)/29:0)
2-MLCL(12:0/15:0/16:1(9Z)/0:0) => CL(12:0/15:0/16:1(9Z)/23:1(11Z))
2-MLCL(12:0/15:0/16:1(9Z)/0:0) => CL(12:0/15:0/16:1(9Z)/23:1(9Z))
2-MLCL(12:0/15:0/16:1(9Z)/0:0) => CL(12:0/15:0/16:1(9Z)/25:0)
2-MLCL(12:0/15:0/16:1(9Z)/0:0) => CL(12:0/15:0/16:1(9Z)/25:1(11Z))
2-MLCL(12:0/15:0/16:1(9Z)/0:0) => CL(12:0/15:0/16:1(9Z)/25:1(9Z))
2-MLCL(12:0/15:0/16:1(9Z)/0:0) => CL(12:0/15:0/16:1(9Z)/27:0)
2-MLCL(12:0/15:0/16:1(9Z)/0:0) => CL(12:0/15:0/16:1(9Z)/27:1(11Z))
2-MLCL(12:0/15:0/16:1(9Z)/0:0) => CL(12:0/15:0/16:1(9Z)/27:1(9Z))
2-MLCL(12:0/15:0/16:1(9Z)/0:0) => CL(12:0/15:0/16:1(9Z)/29:0)
2-MLCL(12:0/15:0/18:0/0:0) => CL(12:0/15:0/18:0/23:1(11Z))
2-MLCL(12:0/15:0/18:0/0:0) => CL(12:0/15:0/18:0/23:1(9Z))
2-MLCL(12:0/15:0/18:0/0:0) => CL(12:0/15:0/18:0/25:0)
2-MLCL(12:0/15:0/18:0/0:0) => CL(12:0/15:0/18:0/25:1(11Z))
2-MLCL(12:0/15:0/18:0/0:0) => CL(12:0/15:0/18:0/25:1(9Z))
2-MLCL(12:0/15:0/18:0/0:0) => CL(12:0/15:0/18:0/27:0)
2-MLCL(12:0/15:0/18:0/0:0) => CL(12:0/15:0/18:0/27:1(11Z))
2-MLCL(12:0/15:0/18:0/0:0) => CL(12:0/15:0/18:0/27:1(9Z))
2-MLCL(16:0/16:0/16:0/0:0) => CL(12:0/15:0/18:1(11Z)/23:1(11Z))
2-MLCL(16:0/16:0/16:0/0:0) => CL(12:0/15:0/18:1(11Z)/23:1(9Z))
2-MLCL(16:0/16:0/16:0/0:0) => CL(12:0/15:0/18:1(11Z)/25:0)
2-MLCL(16:0/16:0/16:0/0:0) => CL(12:0/15:0/18:1(11Z)/25:1(11Z))
2-MLCL(16:0/16:0/16:0/0:0) => CL(12:0/15:0/18:1(11Z)/25:1(9Z))
2-MLCL(16:0/16:0/16:0/0:0) => CL(12:0/15:0/18:1(11Z)/27:0)
2-MLCL(16:0/16:0/16:0/0:0) => CL(12:0/15:0/18:1(11Z)/27:1(11Z))
2-MLCL(16:0/16:0/16:0/0:0) => CL(12:0/15:0/18:1(11Z)/27:1(9Z))
2-MLCL(12:0/15:0/18:1(9Z)/0:0) => CL(12:0/15:0/18:1(9Z)/23:1(11Z))
2-MLCL(12:0/15:0/18:1(9Z)/0:0) => CL(12:0/15:0/18:1(9Z)/23:1(9Z))
2-MLCL(12:0/15:0/18:1(9Z)/0:0) => CL(12:0/15:0/18:1(9Z)/25:0)
2-MLCL(12:0/15:0/18:1(9Z)/0:0) => CL(12:0/15:0/18:1(9Z)/25:1(11Z))
2-MLCL(12:0/15:0/18:1(9Z)/0:0) => CL(12:0/15:0/18:1(9Z)/25:1(9Z))
2-MLCL(12:0/15:0/18:1(9Z)/0:0) => CL(12:0/15:0/18:1(9Z)/27:0)
2-MLCL(12:0/15:0/18:1(9Z)/0:0) => CL(12:0/15:0/18:1(9Z)/27:1(11Z))
2-MLCL(12:0/15:0/18:1(9Z)/0:0) => CL(12:0/15:0/18:1(9Z)/27:1(9Z))
2-MLCL(12:0/15:0/20:0/0:0) => CL(12:0/15:0/20:0/23:1(11Z))
2-MLCL(12:0/15:0/20:0/0:0) => CL(12:0/15:0/20:0/23:1(9Z))
2-MLCL(12:0/15:0/20:0/0:0) => CL(12:0/15:0/20:0/25:0)
2-MLCL(12:0/15:0/20:0/0:0) => CL(12:0/15:0/20:0/25:1(11Z))
2-MLCL(12:0/15:0/20:0/0:0) => CL(12:0/15:0/20:0/25:1(9Z))
2-MLCL(16:0/16:0/16:0/0:0) => CL(12:0/15:0/20:1(11Z)/23:1(11Z))
2-MLCL(16:0/16:0/16:0/0:0) => CL(12:0/15:0/20:1(11Z)/23:1(9Z))
2-MLCL(16:0/16:0/16:0/0:0) => CL(12:0/15:0/20:1(11Z)/25:0)
2-MLCL(16:0/16:0/16:0/0:0) => CL(12:0/15:0/20:1(11Z)/25:1(11Z))
2-MLCL(16:0/16:0/16:0/0:0) => CL(12:0/15:0/20:1(11Z)/25:1(9Z))
2-MLCL(16:0/16:0/16:0/0:0) => CL(12:0/15:0/20:1(13Z)/23:1(11Z))
2-MLCL(16:0/16:0/16:0/0:0) => CL(12:0/15:0/20:1(13Z)/23:1(9Z))
2-MLCL(16:0/16:0/16:0/0:0) => CL(12:0/15:0/20:1(13Z)/25:0)
2-MLCL(16:0/16:0/16:0/0:0) => CL(12:0/15:0/20:1(13Z)/25:1(11Z))
2-MLCL(16:0/16:0/16:0/0:0) => CL(12:0/15:0/20:1(13Z)/25:1(9Z))
2-MLCL(12:0/15:0/22:0/0:0) => CL(12:0/15:0/22:0/23:1(11Z))
2-MLCL(12:0/15:0/22:0/0:0) => CL(12:0/15:0/22:0/23:1(9Z))
2-MLCL(16:0/16:0/16:0/0:0) => CL(12:0/15:0/22:1(11Z)/23:1(11Z))
2-MLCL(16:0/16:0/16:0/0:0) => CL(12:0/15:0/22:1(11Z)/23:1(9Z))
2-MLCL(16:0/16:0/16:0/0:0) => CL(12:0/15:0/22:1(9Z)/23:1(11Z))
2-MLCL(16:0/16:0/16:0/0:0) => CL(12:0/15:0/22:1(9Z)/23:1(9Z))
2-MLCL(16:0/16:0/16:0/0:0) => CL(12:0/15:1(11Z)/15:1(11Z)/18:0)
2-MLCL(16:0/16:0/16:0/0:0) => CL(12:0/15:1(11Z)/15:1(11Z)/18:1(11Z))
2-MLCL(16:0/16:0/16:0/0:0) => CL(12:0/15:1(11Z)/15:1(11Z)/18:1(9Z))
2-MLCL(16:0/16:0/16:0/0:0) => CL(12:0/15:1(11Z)/15:1(11Z)/20:0)
2-MLCL(16:0/16:0/16:0/0:0) => CL(12:0/15:1(11Z)/15:1(11Z)/20:1(11Z))
2-MLCL(16:0/16:0/16:0/0:0) => CL(12:0/15:1(11Z)/15:1(11Z)/20:1(13Z))
2-MLCL(16:0/16:0/16:0/0:0) => CL(12:0/15:1(11Z)/15:1(11Z)/22:0)
2-MLCL(16:0/16:0/16:0/0:0) => CL(12:0/15:1(11Z)/15:1(11Z)/22:1(11Z))
2-MLCL(16:0/16:0/16:0/0:0) => CL(12:0/15:1(11Z)/15:1(11Z)/22:1(9Z))
2-MLCL(16:0/16:0/16:0/0:0) => CL(12:0/15:1(11Z)/15:1(11Z)/24:0)
2-MLCL(16:0/16:0/16:0/0:0) => CL(12:0/15:1(11Z)/15:1(11Z)/24:1(11Z))
2-MLCL(16:0/16:0/16:0/0:0) => CL(12:0/15:1(11Z)/15:1(11Z)/24:1(9Z))
2-MLCL(16:0/16:0/16:0/0:0) => CL(12:0/15:1(11Z)/15:1(11Z)/26:0)
2-MLCL(16:0/16:0/16:0/0:0) => CL(12:0/15:1(11Z)/15:1(11Z)/26:1(11Z))
2-MLCL(16:0/16:0/16:0/0:0) => CL(12:0/15:1(11Z)/15:1(11Z)/26:1(9Z))
2-MLCL(16:0/16:0/16:0/0:0) => CL(12:0/15:1(11Z)/15:1(11Z)/28:0)
2-MLCL(16:0/16:0/16:0/0:0) => CL(12:0/15:1(11Z)/15:1(11Z)/28:1(11Z))
2-MLCL(16:0/16:0/16:0/0:0) => CL(12:0/15:1(11Z)/15:1(11Z)/28:1(9Z))
2-MLCL(16:0/16:0/16:0/0:0) => CL(12:0/15:1(11Z)/15:1(11Z)/30:0)
2-MLCL(16:0/16:0/16:0/0:0) => CL(12:0/15:1(11Z)/15:1(9Z)/18:0)
2-MLCL(16:0/16:0/16:0/0:0) => CL(12:0/15:1(11Z)/15:1(9Z)/18:1(11Z))
2-MLCL(16:0/16:0/16:0/0:0) => CL(12:0/15:1(11Z)/15:1(9Z)/18:1(9Z))
2-MLCL(16:0/16:0/16:0/0:0) => CL(12:0/15:1(11Z)/15:1(9Z)/20:0)
2-MLCL(16:0/16:0/16:0/0:0) => CL(12:0/15:1(11Z)/15:1(9Z)/20:1(11Z))
2-MLCL(16:0/16:0/16:0/0:0) => CL(12:0/15:1(11Z)/15:1(9Z)/20:1(13Z))
2-MLCL(16:0/16:0/16:0/0:0) => CL(12:0/15:1(11Z)/15:1(9Z)/22:0)
2-MLCL(16:0/16:0/16:0/0:0) => CL(12:0/15:1(11Z)/15:1(9Z)/22:1(11Z))
2-MLCL(16:0/16:0/16:0/0:0) => CL(12:0/15:1(11Z)/15:1(9Z)/22:1(9Z))
2-MLCL(16:0/16:0/16:0/0:0) => CL(12:0/15:1(11Z)/15:1(9Z)/24:0)
2-MLCL(16:0/16:0/16:0/0:0) => CL(12:0/15:1(11Z)/15:1(9Z)/24:1(11Z))
2-MLCL(16:0/16:0/16:0/0:0) => CL(12:0/15:1(11Z)/15:1(9Z)/24:1(9Z))
2-MLCL(16:0/16:0/16:0/0:0) => CL(12:0/15:1(11Z)/15:1(9Z)/26:0)
2-MLCL(16:0/16:0/16:0/0:0) => CL(12:0/15:1(11Z)/15:1(9Z)/26:1(11Z))
2-MLCL(16:0/16:0/16:0/0:0) => CL(12:0/15:1(11Z)/15:1(9Z)/26:1(9Z))
2-MLCL(16:0/16:0/16:0/0:0) => CL(12:0/15:1(11Z)/15:1(9Z)/28:0)
2-MLCL(16:0/16:0/16:0/0:0) => CL(12:0/15:1(11Z)/15:1(9Z)/28:1(11Z))
2-MLCL(16:0/16:0/16:0/0:0) => CL(12:0/15:1(11Z)/15:1(9Z)/28:1(9Z))
2-MLCL(16:0/16:0/16:0/0:0) => CL(12:0/15:1(11Z)/15:1(9Z)/30:0)
2-MLCL(16:0/16:0/16:0/0:0) => CL(12:0/15:1(11Z)/16:0/23:1(11Z))
2-MLCL(16:0/16:0/16:0/0:0) => CL(12:0/15:1(11Z)/16:0/23:1(9Z))
2-MLCL(16:0/16:0/16:0/0:0) => CL(12:0/15:1(11Z)/16:0/25:0)
2-MLCL(16:0/16:0/16:0/0:0) => CL(12:0/15:1(11Z)/16:0/25:1(11Z))
2-MLCL(16:0/16:0/16:0/0:0) => CL(12:0/15:1(11Z)/16:0/25:1(9Z))
2-MLCL(16:0/16:0/16:0/0:0) => CL(12:0/15:1(11Z)/16:0/27:0)
2-MLCL(16:0/16:0/16:0/0:0) => CL(12:0/15:1(11Z)/16:0/27:1(11Z))
2-MLCL(16:0/16:0/16:0/0:0) => CL(12:0/15:1(11Z)/16:0/27:1(9Z))
2-MLCL(16:0/16:0/16:0/0:0) => CL(12:0/15:1(11Z)/16:0/29:0)
2-MLCL(16:0/16:0/16:0/0:0) => CL(12:0/15:1(11Z)/16:1(11Z)/23:1(11Z))
2-MLCL(16:0/16:0/16:0/0:0) => CL(12:0/15:1(11Z)/16:1(11Z)/23:1(9Z))
2-MLCL(16:0/16:0/16:0/0:0) => CL(12:0/15:1(11Z)/16:1(11Z)/25:0)
2-MLCL(16:0/16:0/16:0/0:0) => CL(12:0/15:1(11Z)/16:1(11Z)/25:1(11Z))
2-MLCL(16:0/16:0/16:0/0:0) => CL(12:0/15:1(11Z)/16:1(11Z)/25:1(9Z))
2-MLCL(16:0/16:0/16:0/0:0) => CL(12:0/15:1(11Z)/16:1(11Z)/27:0)
2-MLCL(16:0/16:0/16:0/0:0) => CL(12:0/15:1(11Z)/16:1(11Z)/27:1(11Z))
2-MLCL(16:0/16:0/16:0/0:0) => CL(12:0/15:1(11Z)/16:1(11Z)/27:1(9Z))
2-MLCL(16:0/16:0/16:0/0:0) => CL(12:0/15:1(11Z)/16:1(11Z)/29:0)
2-MLCL(16:0/16:0/16:0/0:0) => CL(12:0/15:1(11Z)/16:1(9Z)/23:1(11Z))
2-MLCL(16:0/16:0/16:0/0:0) => CL(12:0/15:1(11Z)/16:1(9Z)/23:1(9Z))
2-MLCL(16:0/16:0/16:0/0:0) => CL(12:0/15:1(11Z)/16:1(9Z)/25:0)
2-MLCL(16:0/16:0/16:0/0:0) => CL(12:0/15:1(11Z)/16:1(9Z)/25:1(11Z))
2-MLCL(16:0/16:0/16:0/0:0) => CL(12:0/15:1(11Z)/16:1(9Z)/25:1(9Z))
2-MLCL(16:0/16:0/16:0/0:0) => CL(12:0/15:1(11Z)/16:1(9Z)/27:0)
2-MLCL(16:0/16:0/16:0/0:0) => CL(12:0/15:1(11Z)/16:1(9Z)/27:1(11Z))
2-MLCL(16:0/16:0/16:0/0:0) => CL(12:0/15:1(11Z)/16:1(9Z)/27:1(9Z))
2-MLCL(16:0/16:0/16:0/0:0) => CL(12:0/15:1(11Z)/16:1(9Z)/29:0)
2-MLCL(16:0/16:0/16:0/0:0) => CL(12:0/15:1(11Z)/18:0/23:1(11Z))
2-MLCL(16:0/16:0/16:0/0:0) => CL(12:0/15:1(11Z)/18:0/23:1(9Z))
2-MLCL(16:0/16:0/16:0/0:0) => CL(12:0/15:1(11Z)/18:0/25:0)
2-MLCL(16:0/16:0/16:0/0:0) => CL(12:0/15:1(11Z)/18:0/25:1(11Z))
2-MLCL(16:0/16:0/16:0/0:0) => CL(12:0/15:1(11Z)/18:0/25:1(9Z))
2-MLCL(16:0/16:0/16:0/0:0) => CL(12:0/15:1(11Z)/18:0/27:0)
2-MLCL(16:0/16:0/16:0/0:0) => CL(12:0/15:1(11Z)/18:0/27:1(11Z))
2-MLCL(16:0/16:0/16:0/0:0) => CL(12:0/15:1(11Z)/18:0/27:1(9Z))
2-MLCL(16:0/16:0/16:0/0:0) => CL(12:0/15:1(11Z)/18:1(11Z)/23:1(11Z))
2-MLCL(16:0/16:0/16:0/0:0) => CL(12:0/15:1(11Z)/18:1(11Z)/23:1(9Z))
2-MLCL(16:0/16:0/16:0/0:0) => CL(12:0/15:1(11Z)/18:1(11Z)/25:0)
2-MLCL(16:0/16:0/16:0/0:0) => CL(12:0/15:1(11Z)/18:1(11Z)/25:1(11Z))
2-MLCL(16:0/16:0/16:0/0:0) => CL(12:0/15:1(11Z)/18:1(11Z)/25:1(9Z))
2-MLCL(16:0/16:0/16:0/0:0) => CL(12:0/15:1(11Z)/18:1(11Z)/27:0)
2-MLCL(16:0/16:0/16:0/0:0) => CL(12:0/15:1(11Z)/18:1(11Z)/27:1(11Z))
2-MLCL(16:0/16:0/16:0/0:0) => CL(12:0/15:1(11Z)/18:1(11Z)/27:1(9Z))
2-MLCL(16:0/16:0/16:0/0:0) => CL(12:0/15:1(11Z)/18:1(9Z)/23:1(11Z))
2-MLCL(16:0/16:0/16:0/0:0) => CL(12:0/15:1(11Z)/18:1(9Z)/23:1(9Z))
2-MLCL(16:0/16:0/16:0/0:0) => CL(12:0/15:1(11Z)/18:1(9Z)/25:0)
2-MLCL(16:0/16:0/16:0/0:0) => CL(12:0/15:1(11Z)/18:1(9Z)/25:1(11Z))
2-MLCL(16:0/16:0/16:0/0:0) => CL(12:0/15:1(11Z)/18:1(9Z)/25:1(9Z))
2-MLCL(16:0/16:0/16:0/0:0) => CL(12:0/15:1(11Z)/18:1(9Z)/27:0)
2-MLCL(16:0/16:0/16:0/0:0) => CL(12:0/15:1(11Z)/18:1(9Z)/27:1(11Z))
2-MLCL(16:0/16:0/16:0/0:0) => CL(12:0/15:1(11Z)/18:1(9Z)/27:1(9Z))
2-MLCL(16:0/16:0/16:0/0:0) => CL(12:0/15:1(11Z)/20:0/23:1(11Z))
2-MLCL(16:0/16:0/16:0/0:0) => CL(12:0/15:1(11Z)/20:0/23:1(9Z))
2-MLCL(16:0/16:0/16:0/0:0) => CL(12:0/15:1(11Z)/20:0/25:0)
2-MLCL(16:0/16:0/16:0/0:0) => CL(12:0/15:1(11Z)/20:0/25:1(11Z))
2-MLCL(16:0/16:0/16:0/0:0) => CL(12:0/15:1(11Z)/20:0/25:1(9Z))
2-MLCL(16:0/16:0/16:0/0:0) => CL(12:0/15:1(11Z)/20:1(11Z)/23:1(11Z))
2-MLCL(16:0/16:0/16:0/0:0) => CL(12:0/15:1(11Z)/20:1(11Z)/23:1(9Z))
2-MLCL(16:0/16:0/16:0/0:0) => CL(12:0/15:1(11Z)/20:1(11Z)/25:0)
2-MLCL(16:0/16:0/16:0/0:0) => CL(12:0/15:1(11Z)/20:1(11Z)/25:1(11Z))
2-MLCL(16:0/16:0/16:0/0:0) => CL(12:0/15:1(11Z)/20:1(11Z)/25:1(9Z))
2-MLCL(16:0/16:0/16:0/0:0) => CL(12:0/15:1(11Z)/20:1(13Z)/23:1(11Z))
2-MLCL(16:0/16:0/16:0/0:0) => CL(12:0/15:1(11Z)/20:1(13Z)/23:1(9Z))
2-MLCL(16:0/16:0/16:0/0:0) => CL(12:0/15:1(11Z)/20:1(13Z)/25:0)
2-MLCL(16:0/16:0/16:0/0:0) => CL(12:0/15:1(11Z)/20:1(13Z)/25:1(11Z))
2-MLCL(16:0/16:0/16:0/0:0) => CL(12:0/15:1(11Z)/20:1(13Z)/25:1(9Z))
2-MLCL(16:0/16:0/16:0/0:0) => CL(12:0/15:1(11Z)/22:0/23:1(11Z))
2-MLCL(16:0/16:0/16:0/0:0) => CL(12:0/15:1(11Z)/22:0/23:1(9Z))
2-MLCL(16:0/16:0/16:0/0:0) => CL(12:0/15:1(11Z)/22:1(11Z)/23:1(11Z))
2-MLCL(16:0/16:0/16:0/0:0) => CL(12:0/15:1(11Z)/22:1(11Z)/23:1(9Z))
2-MLCL(16:0/16:0/16:0/0:0) => CL(12:0/15:1(11Z)/22:1(9Z)/23:1(11Z))
2-MLCL(16:0/16:0/16:0/0:0) => CL(12:0/15:1(11Z)/22:1(9Z)/23:1(9Z))
2-MLCL(16:0/16:0/16:0/0:0) => CL(12:0/15:1(9Z)/15:1(11Z)/18:0)
2-MLCL(16:0/16:0/16:0/0:0) => CL(12:0/15:1(9Z)/15:1(11Z)/18:1(11Z))
2-MLCL(16:0/16:0/16:0/0:0) => CL(12:0/15:1(9Z)/15:1(11Z)/18:1(9Z))
2-MLCL(16:0/16:0/16:0/0:0) => CL(12:0/15:1(9Z)/15:1(11Z)/20:0)
2-MLCL(16:0/16:0/16:0/0:0) => CL(12:0/15:1(9Z)/15:1(11Z)/20:1(11Z))
2-MLCL(16:0/16:0/16:0/0:0) => CL(12:0/15:1(9Z)/15:1(11Z)/20:1(13Z))
2-MLCL(16:0/16:0/16:0/0:0) => CL(12:0/15:1(9Z)/15:1(11Z)/22:0)
2-MLCL(16:0/16:0/16:0/0:0) => CL(12:0/15:1(9Z)/15:1(11Z)/22:1(11Z))
2-MLCL(16:0/16:0/16:0/0:0) => CL(12:0/15:1(9Z)/15:1(11Z)/22:1(9Z))
2-MLCL(16:0/16:0/16:0/0:0) => CL(12:0/15:1(9Z)/15:1(11Z)/24:0)